Candidate Homo sapiens genes, from OCR of the figure and alias matching: JAK1, JAK2, JAK3, TYK2, STAT1, NFKB1, FOS, FOSB, JUN, JUNB, JUND, STAT3

Caption: The JAK/STAT pathway mediated by the E6 and E7 oncoproteins. Membrane cytokine receptors have cytoplasmic tails in which inactive JAKs associate constitutively. The cytokine interaction with their receptors induces dimerization of these receptors. Interaction between the cytokine and its receptor results in the juxtaposition of JAKs, leading to their autophosphorylation. The activated JAKs then phosphorylate the receptor’s cytoplasmic tails on tyrosine residues, creating sites that allow the binding of other signaling molecules, such as STAT proteins. Cytoplasmic STATs bind to phosphorylated receptors, becoming substrates for the JAKs, which phosphorylate STATs on highly conserved tyrosine residues. After their phosphorylation, the STATs form homodimers or heterodimers that are capable of translocating to the nucleus and activating gene transcription. The E6/E7 oncoproteins decrease the translocation of STAT1 to the nucleus. A decrease in STAT1 is necessary for the amplification of the viral genome in the early stages of infection, meaning that STAT1 plays a protective role in the early phase of HPV infection. In the nucleus, transcription factors such as AP-1 and NF-κB, as well as STAT3 may play a regulatory role in HPV infection. HPV-infected cells produce large amounts of IL-6 for autocrine signaling and for increasing STAT3 activation. Some studies have suggested that STAT3 could bind to HPV16 upstream of the URR, driving the expression of E6/E7. Activated STAT3 results in an increase in the E6 and E7 oncoproteins. The oncoproteins promote a decrease in pRB and p53, which are the proteins that are responsible for the inhibition and arrest of the cell cycle and the promotion of apoptosis. HPV16 oncogenes downregulate the expression of IFN-responsive genes and upregulate proliferation-associated and NF-κB-responsive genes in cervical keratinocytes [,].
Paper: Human Papillomaviruses as Infectious Agents in Gynecological Cancers. Oncogenic Properties of Viral Proteins. Daria A. Haręża, et al. Int J Mol Sci. 2022 Feb;23(3):1818. PMC8836588, F7
Pathway figure: Human Papillomaviruses as Infectious Agents in Gynecological Cancers. Oncogenic Properties of Viral Proteins
